Organism: Brevibacillus brevis (strain 47 / JCM 6285 / NBRC 100599)

Sub-pathway: phosphatidylethanolamine from CDP-diacylglycerol
Step 2 of 2: Phosphatidylserine decarboxylase proenzyme, gene psd (BBR47_06920), UniProt C0Z4E2, EC 4.1.1.65
  a 1,2-diacyl-sn-glycero-3-phospho-L-serine + H(+) = a 1,2-diacyl-sn-glycero-3-phosphoethanolamine + CO2 [RHEA:20828]
  Cofactors: pyruvate
  Location: Cell membrane; Peripheral membrane protein
  Evidence for the pathway: by sequence model

Pathway: phosphatidylethanolamine biosynthesis (phospholipid metabolism) in Brevibacillus brevis (strain 47 / JCM 6285 / NBRC 100599).
